An enzyme

[Reaction]
* 5-phospho-beta-D-ribosylamine + diphosphate + L-glutamate = L-glutamine + 5-phospho-alpha-D-ribose 1-diphosphate + H2O

[Reactions in KEGG]
* 5-Phosphoribosylamine + Diphosphate + L-Glutamate <=> L-Glutamine + 5-Phospho-alpha-D-ribose 1-diphosphate + H2O (R01072)

[Substrates]
* 5-phospho-beta-D-ribosylamine; diphosphate; L-glutamate

[Products]
* L-glutamine; 5-phospho-alpha-D-ribose 1-diphosphate; H2O

[Pathways]
* Purine metabolism (map00230)
* Alanine, aspartate and glutamate metabolism (map00250)
* Metabolic pathways (map01100)
* Biosynthesis of secondary metabolites (map01110)

The enzyme described above: amidophosphoribosyltransferase
EC 2.4.2.14
Class: Transferases > Glycosyltransferases > Pentosyltransferases
Systematic name: 5-phospho-beta-D-ribosylamine:diphosphate phospho-alpha-D-ribosyltransferase (glutamate-amidating)
Also called: phosphoribosyldiphosphate 5-amidotransferase; glutamine phosphoribosyldiphosphate amidotransferase; alpha-5-phosphoribosyl-1-pyrophosphate amidotransferase; 5'-phosphoribosylpyrophosphate amidotransferase; 5-phosphoribosyl-1-pyrophosphate amidotransferase; 5-phosphororibosyl-1-pyrophosphate amidotransferase; glutamine 5-phosphoribosylpyrophosphate amidotransferase; glutamine ribosylpyrophosphate 5-phosphate amidotransferase; phosphoribose pyrophosphate amidotransferase; phosphoribosyl pyrophosphate amidotransferase; phosphoribosylpyrophosphate glutamyl amidotransferase; 5-phosphoribosylamine:diphosphate phospho-alpha-D-ribosyltransferase (glutamate-amidating)

[Orthologs]
* amidophosphoribosyltransferase (purF, PPAT, K00764): human PPAT; budding yeast ADE4; Arabidopsis ASE1, ASE2, ASE3; E. coli purF

[History]
* EC 2.4.2.14 created 1961

[References]
* CASKEY CT et al. THE ENZYMOLOGY OF FEEDBACK INHIBITION OF GLUTAMINE PHOSPHORIBOSYLPYROPHOSPHATE AMIDOTRANSFERASE BY PURINE RIBONUCLEOTIDES. J Biol Chem 239:2570-9 (1964) PMID:14235537
* HARTMAN SC and BUCHANAN JM. Biosynthesis of the purines. XXI. 5-Phosphoribosylpyrophosphate amidotransferase. J Biol Chem 233:451-5 (1958) PMID:13563519
